Organism: Pseudomonas putida (strain ATCC 700007 / DSM 6899 / JCM 31910 / BCRC 17059 / LMG 24140 / F1)

Member: 3-demethoxyubiquinol 3-hydroxylase, gene coq7 (Pput_0460), UniProt A5VXM0, EC 1.14.99.60
  a 5-methoxy-2-methyl-3-(all-trans-polyprenyl)benzene-1,4-diol + AH2 + O2 = a 3-demethylubiquinol + A + H2O [RHEA:50908]
  Cofactors: Fe cation
  Location: Cell membrane; Peripheral membrane protein
  Function: Catalyzes the hydroxylation of 2-nonaprenyl-3-methyl-6-methoxy-1,4-benzoquinol during ubiquinone biosynthesis.
  Evidence for the pathway: by sequence model
Member: 4-hydroxybenzoate octaprenyltransferase, gene ubiA (Pput_5226), UniProt A5WB34, EC 2.5.1.39
  all-trans-octaprenyl diphosphate + 4-hydroxybenzoate = 4-hydroxy-3-(all-trans-octaprenyl)benzoate + diphosphate [RHEA:27782]
  Cofactors: Mg(2+)
  Location: Cell inner membrane; Multi-pass membrane protein
  Evidence for the pathway: by sequence model
Member: 3-octaprenyl-4-hydroxybenzoate carboxy-lyase, gene ubiD (Pput_5122), UniProt A5WAT0, EC 4.1.1.98
  a 4-hydroxy-3-(all-trans-polyprenyl)benzoate + H(+) = a 2-(all-trans-polyprenyl)phenol + CO2 [RHEA:41680]
  Cofactors: prenylated FMN, Mn(2+)
  Location: Cell membrane; Peripheral membrane protein
  Evidence for the pathway: by sequence model
Member: Ubiquinone/menaquinone biosynthesis C-methyltransferase UbiE, gene ubiE (Pput_4885), UniProt A5WA45, EC 2.1.1.163, 2.1.1.201
  a 2-demethylmenaquinol + S-adenosyl-L-methionine = a menaquinol + S-adenosyl-L-homocysteine + H(+) [RHEA:42640]
  a 2-methoxy-6-(all-trans-polyprenyl)benzene-1,4-diol + S-adenosyl-L-methionine = a 5-methoxy-2-methyl-3-(all-trans-polyprenyl)benzene-1,4-diol + S-adenosyl-L-homocysteine + H(+) [RHEA:28286]
  Function: Methyltransferase required for the conversion of demethylmenaquinol (DMKH2) to menaquinol (MKH2) and the conversion of 2-polyprenyl-6-methoxy-1,4-benzoquinol (DDMQH2) to 2-polyprenyl-3-methyl-6-methoxy-1,4-benzoquinol (DMQH2).
  Evidence for the pathway: by sequence model
Member: Ubiquinone biosynthesis O-methyltransferase, gene ubiG (Pput_3949), UniProt A5W7G3, EC 2.1.1.222, 2.1.1.64
  a 3-demethylubiquinol + S-adenosyl-L-methionine = a ubiquinol + S-adenosyl-L-homocysteine + H(+) [RHEA:44380]
  a 3-(all-trans-polyprenyl)benzene-1,2-diol + S-adenosyl-L-methionine = a 2-methoxy-6-(all-trans-polyprenyl)phenol + S-adenosyl-L-homocysteine + H(+) [RHEA:31411]
  Function: O-methyltransferase that catalyzes the 2 O-methylation steps in the ubiquinone biosynthetic pathway.
  Evidence for the pathway: by sequence model
Regulator: Probable protein kinase UbiB, gene ubiB (Pput_4887), UniProt A5WA47, EC 2.7.-.-
  Location: Cell inner membrane; Multi-pass membrane protein
  Function: Is probably a protein kinase regulator of UbiI activity which is involved in aerobic coenzyme Q (ubiquinone) biosynthesis.

Pathway: ubiquinone biosynthesis (cofactor biosynthesis) in Pseudomonas putida (strain ATCC 700007 / DSM 6899 / JCM 31910 / BCRC 17059 / LMG 24140 / F1).
